ylbK to ddcP operon
Bacillus subtilis 168, SubtiWiki

Genes in order:
1. ylbK (BSU_15040): putative phospholipase
2. ddcP (BSU_15050): DNA damage checkpoint recovery protease
